End piece;Mid piece;Nucleoli;Principal piece
Organism: Homo sapiens
Source: HPA subcellular, additional location

Members (2):
1. KIF2B, RGS9BP